Megakaryocyte-associated tyrosine kinase isoform a (gene MATK, UniProt Q58D16, BMDBP01228)

Organism: Bos taurus
Type: enzyme
General function: Involved in ATP binding

Associated metabolites:
ADP